glucosylglycerate synthase
EC 2.4.1.268
Class: Transferases > Glycosyltransferases > Hexosyltransferases
Systematic name: ADP-glucose:D-glycerate 2-alpha-D-glucosyltransferase
Also called: Ggs (gene name)

Reaction
- ADP-glucose + D-glycerate = 2-O-(alpha-D-glucopyranosyl)-D-glycerate + ADP

Reactions in KEGG
- ADP-glucose + D-Glycerate <=> 2-O-(alpha-D-Glucopyranosyl)-D-glycerate + ADP (R09665)

Substrates
- ADP-glucose; D-glycerate

Products
- 2-O-(alpha-D-glucopyranosyl)-D-glycerate; ADP

Comment
- Persephonella marina possesses two enzymic systems for the synthesis of glucosylglycerate. The first one is a single-step pathway in which glucosylglycerate synthase catalyses the synthesis of 2-O-(alpha-D-glucopyranosyl)-D-glycerate in one-step from ADP-glucose and D-glycerate. The second system is a two-step pathway in which EC 2.4.1.266 (glucosyl-3-phosphoglycerate synthase) catalyses the conversion of NDP-glucose and 3-phospho-D-glycerate into 2-O-(alpha-D-glucopyranosyl)-3-phospho-D-glycerate, which is then converted to 2-O-(alpha-D-glucopyranosyl)-D-glycerate by EC 3.1.3.85 (glucosyl-3-phosphoglycerate phosphatase).

Orthologs
- glucosylglycerate synthase (ggs, K21349)

History
- EC 2.4.1.268 created 2011

References
- Fernandes C et al. Single-step pathway for synthesis of glucosylglycerate in Persephonella marina. J Bacteriol 189:4014-9 (2007) PMID:17369297
- Fernandes C et al. Two alternative pathways for the synthesis of the rare compatible solute mannosylglucosylglycerate in Petrotoga mobilis. J Bacteriol 192:1624-33 (2010) PMID:20061481
